TAAR1-mediated signaling G-alpha-s ("stimulatory", activating adenylate cyclase) following activation by trimethylamine (Human).
GO-CAM causal activity model. Organism: Homo sapiens.
Gene products: ADCY6, GNAS, TAAR1

Activities:
1. trace-amine receptor activity, enabled by TAAR1 [direct assay: PMID 37935376, PMID 37963465]
   input: GNAS [PMID 37935376, PMID 37963465]
   occurs in: endomembrane system [PMID 11723224]
   part of: adenylate cyclase-activating G protein-coupled receptor signaling pathway [PMID 12719376, PMID 37963465]
   small-molecule activator (+): trimethylammonium
   directly positively regulates (+) step 2 (GNAS G protein activity) [direct assay: PMID 37963465]
2. G protein activity, enabled by GNAS [direct assay: PMID 17110384]
   occurs in: cytoplasmic side of plasma membrane [PMID 12135370]
   part of: adenylate cyclase-activating G protein-coupled receptor signaling pathway [PMID 17110384]
   directly positively regulates (+) step 3 (ADCY6 adenylate cyclase activity) [direct assay: PMID 17110384]
3. adenylate cyclase activity, enabled by ADCY6 [direct assay: PMID 17916776, PMID 23842570]
   output: 3',5'-cyclic AMP [PMID 17916776, PMID 23842570]
   part of: adenylate cyclase-activating G protein-coupled receptor signaling pathway [PMID 17110384]